Left side:
- 1,2-dihexanoylglycerol: CHEBI:177077; formula C15H28O5, charge 0; SMILES CCCCCC(=O)OCC(CO)OC(=O)CCCCC
- (9Z)-octadecenoyl-CoA [oleoyl-CoA(4−)]: CHEBI:57387; formula C39H64N7O17P3S, charge -4; SMILES CCCCCCCC/C=C\CCCCCCCC(=O)SCCNC(=O)CCNC(=O)[C@H](O)C(C)(C)COP(=O)([O-])OP(=O)([O-])OC[C@H]1O[C@@H](n2cnc3c(N)ncnc32)[C@H](O)[C@@H]1OP(=O)([O-])[O-]
Right side:
- 1,2-dihexanoyl-3-(9Z-octadecenoyl)-glycerol [1,2-dicaproyl-3-oleoylglycerol]: CHEBI:177087; formula C33H60O6, charge 0; SMILES CCCCCCCC/C=C\CCCCCCCC(=O)OCC(COC(=O)CCCCC)OC(=O)CCCCC
- CoA [coenzyme A(4−)]: CHEBI:57287; formula C21H32N7O16P3S, charge -4; SMILES CC(C)(COP(=O)([O-])OP(=O)([O-])OC[C@H]1O[C@@H](n2cnc3c(N)ncnc32)[C@H](O)[C@@H]1OP(=O)([O-])[O-])[C@@H](O)C(=O)NCCC(=O)NCCS
Reaction SMILES (left to right): CCCCCC(=O)OCC(CO)OC(=O)CCCCC.CCCCCCCC/C=C\CCCCCCCC(=O)SCCNC(=O)CCNC(=O)[C@H](O)C(C)(C)COP(=O)([O-])OP(=O)([O-])OC[C@H]1O[C@@H](N2C=NC3=C2N=CN=C3N)[C@H](O)[C@@H]1OP(=O)([O-])[O-]>>CCCCCCCC/C=C\CCCCCCCC(=O)OCC(COC(=O)CCCCC)OC(=O)CCCCC.CC(C)(COP(=O)([O-])OP(=O)([O-])OC[C@H]1O[C@@H](N2C=NC3=C2N=CN=C3N)[C@H](O)[C@@H]1OP(=O)([O-])[O-])[C@@H](O)C(=O)NCCC(=O)NCCS
Status: approved, chemically balanced.

Enzymes curated in Swiss-Prot (2 proteins, 1 organisms):
- Arabidopsis thaliana (Mouse-ear cress): PES2, Phytyl ester synthase 2, chloroplastic (Q9LW26; physiological direction left-to-right; experimental; PMID:22623494); PES1, Phytyl ester synthase 1, chloroplastic (Q9ZVN2; physiological direction left-to-right; experimental; PMID:22623494)

Literature: PMID:22623494

These participants make up RHEA:68212: 1,2-dihexanoylglycerol + (9Z)-octadecenoyl-CoA = 1,2-dihexanoyl-3-(9Z-octadecenoyl)-glycerol + CoA
Specific form of: a 1,2-diacylglycerol + a fatty acyl-CoA = a triacylglycerol + CoA (RHEA:68120)
